MNXR178366: RXN0-1144.c

Reaction: 2-oxoglutarate (MNXM1368744) + SUCB-LIPOATE (MNXM683023) = CO2 (MNXM13) + SUCB-S-SUCCINYLDIHYDROLIPOATE (MNXM683024)
Not balanced or not checked.
Compounds:
- 2-oxoglutarate (MNXM1368744; chebi:16810), C5H4O5, charge -2, SMILES O=C([O-])CCC(=O)C(=O)[O-]
- SUCB-LIPOATE (MNXM683023; seedM:cpd29576)
- CO2 (MNXM13; chebi:16526), CO2, charge 0, SMILES O=C=O
- SUCB-S-SUCCINYLDIHYDROLIPOATE (MNXM683024; seedM:cpd29577)
EC numbers: 1.2.4.2 (oxoglutarate dehydrogenase (succinyl-transferring))

The same reaction in each source database:
- ModelSEED rxn28558 (RXN0-1144.c): 2-Oxoglutarate + SUCB-LIPOATE = CO2 + SUCB-S-SUCCINYLDIHYDROLIPOATE
